Pathway figure: Jelly Fig (Ficus awkeotsang Makino) Exhibits Antioxidative and Anti-Inflammatory Activities by Regulating Reactive Oxygen Species Production via NFKB Signaling Pathway
Paper: Jelly Fig (Ficus awkeotsang Makino) Exhibits Antioxidative and Anti-Inflammatory Activities by Regulating Reactive Oxygen Species Production via NFκB Signaling Pathway. Meng-Jin Lin, et al. Antioxidants (Basel). 2022 May;11(5):981. PMC9138086, F11

Caption: Schematic representation of inhibition of the inflammation-related signal transduction pathway by Ficus awkeotsang Makino extract (FAE). ROS, reactive oxygen species; IκB, inhibitor of κB; and NFκB, nuclear factor kappa B. The ROS are produced after UVB irradiation, while the IκB kinase activates the NFκB pathway. Activation of the NFκB triggers expression of several inflammatory genes, including members of the iNOS (inducible nitric oxide synthase), COX-2 (cyclooxygenase-2), and IL-6 (interleukin-6). iNOS and COX-2 regulate the inflammatory response. IL-6 is a multifunctional cytokine that regulates the immune response.
